Possible Homo sapiens genes, matched automatically to the figure's text: SIRPA, CD47, IFNG, YTHDF1, FZD7, CTNNB1, TAM

Caption: (A) Preparation of PGRsEV-siYTHDF1. (B) PGRsEV-siYTHDF1 inhibits gastric cancer progression by targeting FZD7 and modulating its translation through an m6A-dependent mechanism. This action disrupts the Wnt/β-catenin signaling pathway. Additionally, it enhances immunotherapy by promoting the self-presentation of immunogenic tumor antigens and employing a CD47 blockade strategy, which intensifies the cytotoxic effects of cytotoxic T lymphocytes (CTLs) and tumor-associated macrophages (TAMs)
Paper: The Advances in the Development of Epigenetic Modifications Therapeutic Drugs Delivery Systems. Tingyi Li, et al. Int J Nanomedicine. 2024;19(NA). PMC11498046, F4
Pathway figure: Preparation of PGRsEV-siYTHDF1
